gh1 (ZFIN:ZDB-GENE-030725-2)
GO-CAM causal activity model. Organism: Danio rerio.

Annotated activities:
- gh1 has growth hormone activity [PMID 25333966]
- gh1 has growth hormone receptor binding [PMID 25333966]
- gh1 acts causally upstream of or within adipose tissue development [PMID 23456361]
- gh1 acts causally upstream of or within positive regulation of lipid catabolic process [PMID 23456361]